Organism: Limosilactobacillus reuteri (strain DSM 20016) (Lactobacillus reuteri)

Member: Glucose-6-phosphate isomerase, gene pgi (Lreu_0420), UniProt A5VIL5, EC 5.3.1.9
  alpha-D-glucose 6-phosphate = beta-D-fructose 6-phosphate [RHEA:11816]
  Location: Cytoplasm
  Function: Catalyzes the reversible isomerization of glucose-6-phosphate to fructose-6-phosphate.
  Evidence for the pathway: by sequence model

Pathway: gluconeogenesis (carbohydrate biosynthesis) in Limosilactobacillus reuteri (strain DSM 20016) (Lactobacillus reuteri).
